(R,R)-butanediol degradation

Source: MetaCyc pathway diagram

Identifier: PWY3O-246

Processes:
1. (R,R)-2,3-butanediol + NAD+ <=> H+ + NADH + (R)-acetoin
   catalysed by: YAL060W; (R-acetoin forming)-(R,R)-2,3-butanediol dehydrogenase
